MNXR105573: Amino Acid-Polyamine-Organocation (APC)

Reaction: L-cysteine (MNXM738068) [side 1] + L-tyrosine (MNXM76) [side 2] = L-cysteine (MNXM738068) [side 2] + L-tyrosine (MNXM76) [side 1]
Mass and charge balanced. Transport between compartments.
Compounds:
- L-cysteine (MNXM738068; chebi:35235), C3H7NO2S, charge 0, SMILES [NH3+][C@@H](CS)C(=O)[O-]
- L-tyrosine (MNXM76; chebi:58315), C9H11NO3, charge 0, SMILES [NH3+][C@@H](CC1=CC=C(O)C=C1)C(=O)[O-]
EC numbers: 2.A.3.8.1

The same reaction in each source database:
- BiGG r1627 (Amino Acid-Polyamine-Organocation (APC)): L-Tyrosine [cytosol] + L-Cysteine [extracellular] = L-Cysteine [cytosol] + L-Tyrosine [extracellular]
- VMH r1627: L-cysteine [cytosol] + L-tyrosine [extracellular] => L-cysteine [extracellular] + L-tyrosine [cytosol]
